1-hexadecanoyl-sn-glycero-3-phospho-(1D-myo-inositol) + H2O = 1-hexadecanoyl-sn-glycerol + 1D-myo-inositol 1-phosphate + H(+)
Rhea reaction RHEA:86383

Left side:
- 1-hexadecanoyl-sn-glycero-3-phospho-(1D-myo-inositol) [1-hexadecanoyl-sn--glycero-3-phospho-D-myo-inositol(1−)]: CHEBI:72833; formula C25H48O12P, charge -1; SMILES CCCCCCCCCCCCCCCC(=O)OC[C@@H](O)COP(=O)([O-])O[C@@H]1[C@H](O)[C@H](O)[C@@H](O)[C@H](O)[C@H]1O
- H2O [water]: CHEBI:15377; formula H2O, charge 0; SMILES O
Right side:
- 1-hexadecanoyl-sn-glycerol: CHEBI:75542; formula C19H38O4, charge 0; SMILES CCCCCCCCCCCCCCCC(=O)OC[C@@H](O)CO
- 1D-myo-inositol 1-phosphate [1D-myo-inositol 1-phosphate(2−)]: CHEBI:58433; formula C6H11O9P, charge -2; SMILES O=P([O-])([O-])O[C@@H]1[C@H](O)[C@H](O)[C@@H](O)[C@H](O)[C@H]1O
- H(+) [hydron]: CHEBI:15378; formula H, charge 1; SMILES [H+]
Reaction SMILES (left to right): CCCCCCCCCCCCCCCC(=O)OC[C@@H](O)COP(=O)([O-])O[C@@H]1[C@H](O)[C@H](O)[C@@H](O)[C@H](O)[C@H]1O.[H]O[H]>>CCCCCCCCCCCCCCCC(=O)OC[C@@H](O)CO.O=P([O-])([O-])O[C@@H]1[C@H](O)[C@H](O)[C@@H](O)[C@H](O)[C@H]1O.[H+]
Status: approved, chemically balanced.
Gene Ontology function: GO:0140324 lysophospholipase C activity
Specific form of: a 1-acyl-sn-glycero-3-phospho-(1D-myo-inositol) + H2O = 1D-myo-inositol 1-phosphate + a 1-acyl-sn-glycerol + H(+) (RHEA:86379)

Enzymes curated in Swiss-Prot (2 proteins, 2 organisms):
- Homo sapiens (Human): GDPD2, Glycerophosphodiester phosphodiesterase 3 (Q9HCC8; physiological direction left-to-right; experimental; PMID:32917725)
- Mus musculus (Mouse): Gdpd2, Glycerophosphodiester phosphodiesterase 3 (Q9ESM6; physiological direction left-to-right; by similarity)

Literature: PMID:32917725
